# (Gal)4 (GlcNAc)6 (LFuc)1 (Man)3 (Neu5Ac)4
KEGG glycan G06330

Properties
* Mass: 3683.4
* Composition: (Gal)4 (GlcNAc)6 (LFuc)1 (Man)3 (Neu5Ac)4

Cross-references
* CCSD
* GlyTouCan: G30062BR
* JCGGDB: JCGG-STR012376
